phosphomannomutase AlgC (algC, PA5322); also called pmm

Organism: Pseudomonas aeruginosa PAO1
Location: Cytoplasmic
General function: cellular amino acid metabolic process, pathogenesis, lipopolysaccharide core region biosynthetic process, alginic acid biosynthetic process, carbohydrate metabolic process, alginic acid biosynthetic process, O antigen biosynthetic process
Specific function: magnesium ion binding, phosphoglucomutase activity, phosphomannomutase activity, intramolecular transferase activity, phosphotransferases, phosphomannomutase activity

Reactions
α-D-mannose 1-phosphate <= α-D-mannose 6-phosphate

Gene Ontology
Component: Gram-negative-bacterium-type cell wall
Function: magnesium ion binding; phosphoglucomutase activity; phosphomannomutase activity; intramolecular transferase activity, phosphotransferases; phosphomannomutase activity
Process: cellular amino acid metabolic process; pathogenesis; lipopolysaccharide core region biosynthetic process; alginic acid biosynthetic process; carbohydrate metabolic process; alginic acid biosynthetic process; O antigen biosynthetic process